# Fisogatinib (USAN/INN)
KEGG drug D11737

Properties
Formula: C24H24Cl2N4O4
Exact mass: 502.1175
Mol weight: 503.37

Efficacy
Antineoplastic, Receptor tyrosine kinase inhibitor

Targets
FGFR4

Pathways of the targets
Pathways in cancer (hsa05200)

Class
Antineoplastic
DG01918  Tyrosine kinase inhibitor
DG01917  Receptor tyrosine kinase inhibitor

Classification
Drug groups > Antineoplastic > DG01918  Tyrosine kinase inhibitor > DG01917  Receptor tyrosine kinase inhibitor
Target-based classification of drugs > Protein kinases > Receptor tyrosine kinases (RTK) > FGFR family > FGFR4

Cross-references
CAS: 1707289-21-1
PubChem: 405226603
